Azauridine
Macaca mulatta, Comparative Toxicogenomics Database, MeSH D001380

Effects on cell and tissue processes:
- Azauridine results in decreased viral genome replication, in Kidney, Cell Line (PMID 16723558)
- Azauridine results in decreased viral life cycle, in Kidney, Cell Line (PMID 16723558)
